PI3K-Akt signaling pathway is downregulated in U87 glioblastoma cells overexpressing ZNF554
Decreased Expression of ZNF554 in Gliomas is Associated with the Activation of Tumor Pathways and Shorter Patient Survival. Andrea Balogh, et al. Int J Mol Sci. 2020 Aug;21(16):5762. PMC7461028, F6

The PI3K-Akt signaling pathway is downregulated in U87 glioblastoma cells overexpressing ZNF554. (A) The Kyoto Encyclopedia of Genes and Genomes (KEGG) pathway diagram (KEGG: 04151) is overlaid with the computed log fold change of each gene. The downregulation is shown in dark blue, and the upregulation in dark red. The legend describes values on the gradient. (B) Gene log fold change bar plot. All genes in the PI3K-AKT signaling pathway were ranked according to log fold change, negative values were depicted in blue and positive values in red. The box and whisker plot on the left summarizes the distribution of all gene perturbations in this pathway, the box represents the first quartile, median and third quartile, while circles represent outliers. Akt serine/threonine kinase, Akt; phosphatidylinositol 3-kinase, PI3K.

Text mining of the figure suggests these Homo sapiens genes: MTOR, EIF4E, TSC1, TSC2, RHEB, EIF4B, GRB2, BRCA1, IRS1, MYC, RAC1, BCR, SYK, PDK1, CD19, CCND1, PTEN, CDC37, RBL2, BAD, RXRA, MDM2, OSMR, CCND3, CCNE2, YWHAZ, BDNF, ANGPT1, RPS6KB2, INSR, PDGFC, NTF3, LAMA3, PPP2R5C, PPP2R5A, THBS1, LAMA1
